Candidate Homo sapiens genes, from OCR of the figure and alias matching: CD69, CXCR3, CXCL9, CXCL10

Caption: (a) Illustrates the vitiligo pathogenesis and recurrence mechanisms: IL-15/CD122 signaling pathway, IFN-γ-chemokine axis, with its associated positive-feedback loop. (b) Combination treatment strategies for vitiligo: anti-CD122 antibodies and JAK inhibitors. Created with BioRender.com
Paper: Targeting the IL-15/CD122 signaling pathway: reversing TRM cell-mediated immune memory in vitiligo. Xiangxi Su, et al. Front Immunol. 2025;16(NA). PMC12336204, F2
Pathway figure: Illustrates the vitiligo pathogenesis and recurrence mechanisms: IL-15/CD122 signaling pathway, IFN-Gamma-chemokine axis, with its associated positive-feedback loop
